A KEGG ortholog group

Pathways:
* Ribosome (map03010)

Functional classification:
* KEGG Orthology (KO) > Brite Hierarchies > Protein families: genetic information processing > Ribosome
* Ribosome > Ribosomal proteins > Mitochondria/ Chloroplast > Large subunit

The ortholog described above: large subunit ribosomal protein L53
KEGG ortholog K17434
Symbol: MRPL53

Genes in model organisms:
* Homo sapiens (human): MRPL53
* Mus musculus (house mouse): Mrpl53
* Drosophila melanogaster (fruit fly): mRpL53
* Caenorhabditis elegans (nematode): mrpl-53
* Saccharomyces cerevisiae (budding yeast): MRPL44
* Arabidopsis thaliana (thale cress): AT5G39600
* Rattus norvegicus (rat): 103692169, Mrpl53
* Danio rerio (zebrafish): mrpl53
* Schizosaccharomyces pombe (fission yeast): mrpl44
* Oryza sativa japonica (Japanese rice): 4329028

Cross-references:
* GO: 0005762

References:
* Koc EC et al. The large subunit of the mammalian mitochondrial ribosome. Analysis of the complement of ribosomal proteins present. J Biol Chem 276:43958-69 (2001) doi:10.1074/jbc.M106510200
